Asphyxia Neonatorum
Organism: Homo sapiens
Source: DisGeNet, disease

Members (6):
- CAT, PSEN1, PSEN2, PTGS2, SOD1, SOD2